Protoheme IX farnesyltransferase (gene CTAB, UniProt Q6A7G0, HMDBP13654); also called Heme B farnesyltransferase, Heme O synthase

Organism: Cutibacterium acnes KPA171202
EC: 2.5.1.141
Specific function: Converts heme B (protoheme IX) to heme O by substitution of the vinyl group on carbon 2 of heme B porphyrin ring with a hydroxyethyl farnesyl side group.
Domains: UbiA (PF01040)

Pathways
Biosynthesis of cofactors (map01240); Biosynthesis of secondary metabolites (map01110); heme O biosynthesis; Oxidative phosphorylation (map00190); Porphyrin and chlorophyll metabolism (map00860)

Associated metabolites
Hydroxyethyl

Gene Ontology
Biological process: heme O biosynthetic process
Cellular component: integral to membrane; plasma membrane
Molecular function: protoheme IX farnesyltransferase activity

References
PMID 15286373